Possible Homo sapiens genes, matched automatically to the figure's text: GPT, GOT1, SLC17A5, ACTA1, SMAD3, TGFB1, TGFB2, TGFB3, SMAD7, SMAD1, SMAD4, SMAD5, SMAD6, SMAD9, SMAD2

Caption: Piperine possesses a potential therapeutic effect on hepatic fibrosis by restoration of liver enzymes, AST and ALT levels, and through targeting the TGF/Smad signaling pathway resembled in the decrease in expression levels of TGF-β, Smad-3, and miR-17-5p and the increase in the expression level of the negative feedback inhibitor Smad-7, in addition to regression of ECM accumulation by reducing α-SMA deposition and collagen-α1 relative expression.
Paper: The Hepatoprotective Effect of Piperine Against Thioacetamide-Induced Liver Fibrosis in Mice: The Involvement of miR-17 and TGF-β/Smads Pathways. Amr M. Abdelhamid, et al. Front Mol Biosci. 2021;8:754098. PMC8585739, F6
Pathway figure: Hepatoprotective Effect of Piperine Against Thioacetamide-Induced Liver Fibrosis in Mice: The Involvement of miR-17 and TGFB/Smads Pathways
